Target: ZDHHC21
Organism: Homo sapiens
Identifier: Q8IVQ6
Protein name: Palmitoyltransferase ZDHHC21

Regulation collected from pathway and interaction resources:
AR (Androgen receptor) regulates transcription of ZDHHC21 [HTRIdb; PMID 20610535]

Intercellular roles and location: intracellular, plasma membrane, transmembrane